Pathway figure: Working model of AMPK-ULK1 activating autophagy in nZnO induced bone regeneration
Paper: Nano-zinc oxide (nZnO) targets the AMPK-ULK1 pathway to promote bone regeneration. Xiu Chen, et al. Stem Cell Res Ther. 2025;16(NA). PMC12023698, F7
Text mining of the figure suggests these Homo sapiens genes: ULK1, MSC, RUNX2, SP7

Caption: A working model of AMPK-ULK1 activating autophagy in nZnO induced bone regeneration. nZnO stimulated the phosphorylation and activation of the AMPK-ULK1 signaling pathway through Ca2+ and AMP-dependent pathways, leading to increased expression of autophagy-related genes. The treatment with nZnO activates autophagic flux, promoting the transcription of osteogenic differentiation genes such as RUNX2 and OPN, promoting bone regeneration
